# 3-(aryl)acrylate reductase
KEGG ortholog K24016
Symbol: acdA
EC: 1.3.8.15

## Functional classification
* KEGG Orthology (KO) > Not Included in Pathway or Brite > Unclassified: metabolism > Enzymes with EC numbers
* Enzymes > 1. Oxidoreductases > 1.3  Acting on the CH-CH group of donors > 1.3.8  With a flavin as acceptor > 1.3.8.15  3-(aryl)acrylate reductase

## Cross-references
* COG: COG1960

## References
* Dodd D et al. A gut bacterial pathway metabolizes aromatic amino acids into nine circulating metabolites. Nature 551:648-652 (2017) doi:10.1038/nature24661
